Curated chemical-gene interactions, Comparative Toxicogenomics Database
Organism: Mus musculus

The compound results in increased expression of protein:
- Bax, Casp8, Casp9 (PMID 27606422)

The compound results in decreased expression of protein:
- Bcl2, Htr1a, Htr1b (PMID 27606422)

The compound results in decreased expression of mRNA:
- Bcl2 (PMID 18380168)
- Tert (PMID 16180984)

The compound results in increased expression of:
- Casp3, Trp53 (PMID 18652567)

The compound results in increased expression of mRNA:
- Casp3 (PMID 18380168)
- Cyp3a11 (PMID 19686701)

The compound results in decreased expression of:
- Bcl2 (PMID 18652567)

The compound results in increased cleavage of protein:
- Casp3 (PMID 27606422)

Interactions in context:
- the compound affects the localization of and results in decreased activity of ATF2 protein (PMID 18652567, 19066126)
- the compound inhibits the reaction [Benzoyl Peroxide results in decreased activity of CAT protein] (PMID 15225900)
- the compound inhibits the reaction [Benzoyl Peroxide results in decreased activity of CRYZ protein] (PMID 15225900)
- the compound affects the localization of and results in decreased activity of FOS protein (PMID 18652567, 19066126)
- the compound inhibits the reaction [Benzoyl Peroxide results in decreased activity of G6PD protein] (PMID 15225900)
- the compound inhibits the reaction [Benzoyl Peroxide results in decreased activity of GSR protein] (PMID 15225900)
- the compound affects the localization of and results in decreased activity of NFKB1 protein (PMID 18652567, 19066126)
- the compound inhibits the reaction [Benzoyl Peroxide results in increased activity of ODC1 protein] (PMID 15225900)
- the compound affects the localization of and results in decreased activity of REL protein (PMID 18652567, 19066126)
- the compound affects the localization of and results in decreased activity of RELA protein (PMID 18652567, 19066126)
- [the compound binds to and results in decreased activity of RPE65 protein] which results in decreased abundance of Retinaldehyde (PMID 16411761)
- the compound inhibits the reaction [Benzoyl Peroxide results in increased activity of XDH protein] (PMID 15225900)

Effects on cell and tissue processes:
- the compound results in increased apoptotic chromosome condensation, in CA1 Region, Hippocampal (PMID 27606422)
- the compound results in increased apoptotic DNA fragmentation, in Skin, Cell Line, Tumor (PMID 18652567)
- the compound results in increased apoptotic process, in Lymphocytes, Cell Line, Tumor (PMID 18380168)
- the compound results in increased apoptotic process, in Skin, Cell Line, Tumor (PMID 18652567)
- the compound results in decreased exploration behavior (PMID 27606422)
- the compound results in decreased locomotion involved in locomotory behavior (PMID 27606422)
- the compound results in increased positive regulation of retinoic acid receptor signaling pathway, in Embryo, Mammalian, Fibroblasts, Cell Line (PMID 26820057)
- the compound affects serotonin metabolic process, in Hippocampus (PMID 27606422)
- [the compound affects serotonin metabolic process] which results in decreased abundance of Serotonin, in Hippocampus (PMID 27606422)

Compound: Isotretinoin (MeSH D015474)
